Summary of regulatory networks centered by typical 2-Cys Prxs
2-Cys Peroxiredoxins: Emerging Hubs Determining Redox Dependency of Mammalian Signaling Networks. Jinah Park, et al. Int J Cell Biol. 2014;2014:715867. PMC3932224, F3

Summary of regulatory networks centered by typical 2-Cys Prxs. Functional correlation and interaction among the signaling proteins and typical 2-Cys Prxs are reconstituted into a network model using the Pathway Studio software (Ariadne Genomics Inc., USA). All molecules are shown as gene symbol. Direct and indirect regulations were indicated in gray lines and dotted gray lines, respectively. Green arrows indicate regulation by protein modifications. Purple lines indicate direct protein-protein binding.

Candidate Homo sapiens genes, from OCR of the figure and alias matching: ABRA, PGR, NOD2, CYCS, PRDX4, PPIA, BAX, BTK, EPO, CDK2, APP, AGT, PRDX2, TXN, PTEN, AR, MYC, MIF
Candidate Mus musculus genes, from OCR of the figure and alias matching: Abra, Pgr, Nod2, Cycs, Prdx4, Ppia, Ie, Bax, Btk, Epo, Cdk2, Pldi, App, Agt, Prdx2, rh, Pten, Ar, Myc, Mif, Span, Prot
